MNXR106109: Resistance-Nodulation-Cell Division (RND)

Reaction: hydrogencarbonate [side 1] + 3,3',5'-triiodo-L-thyronine [side 2] + Glutathionyl-leuc4 [side 1] = hydrogencarbonate [side 2] + 3,3',5'-triiodo-L-thyronine [side 1] + Glutathionyl-leuc4 [side 2]
Mass and charge balanced. Transport between compartments.
EC numbers: 2.A.60.1.14

The same reaction in each source database:
- BiGG r2212 (Resistance-Nodulation-Cell Division (RND)): Bicarbonate [extracellular] + Reverse-triiodthyronine [cytosol] + Glutathionyl-leuc4 [extracellular] = Bicarbonate [cytosol] + Reverse-triiodthyronine [extracellular] + Glutathionyl-leuc4 [cytosol]
